Relations of Homo sapiens ZNF782 in Comparative Toxicogenomics Database, through Pathway Commons

ZNF782 is affected by Arsenic [PMID 21291286]; benzo[a]pyrene [PMID 27901495, 30157460]; bisphenol A [PMID 31601247]; ethyl methanesulfonate [PMID 23649840]; methyl methanesulfonate [PMID 23649840]; methylmercury chloride [PMID 23103053, 28001369]; rifampicin [PMID 24552687]; urethane [PMID 28818685]; valproic acid [PMID 28001369, 29154799].